MNXR170200: (2E,6E)-farnesyl-diphosphate diphosphate-lyase [cyclizing, (2E,6E)-hedycaryol-forming]

Reaction: diphosphate + (2E,6E)-hedycaryol = (2E,6E)-farnesyl diphosphate + H2O
Mass and charge balanced.
Compounds:
- diphosphate (MNXM11; chebi:33019), HO7P2, charge -3, SMILES [H]OP(=O)([O-])OP(=O)([O-])[O-]
- (2E,6E)-hedycaryol (MNXM745399; chebi:138043), C15H26O, charge 0, SMILES C/C1=C\C[C@H](C(C)(C)O)CC/C(C)=C/CC1
- (2E,6E)-farnesyl diphosphate (MNXM1363833; chebi:175763), C15H25O7P2, charge -3, SMILES CC(C)=CCC/C(C)=C/CC/C(C)=C/COP(=O)([O-])OP(=O)([O-])[O-]
- H2O (WATER; mnx:WATER), H2O, charge 0, SMILES [H]O[H]
EC numbers: 4.2.3.174 ((2E,6E)-hedycaryol synthase)

The same reaction in each source database:
- KEGG R11839 ((2E,6E)-farnesyl-diphosphate diphosphate-lyase [cyclizing, (2E,6E)-hedycaryol-forming]): trans,trans-Farnesyl diphosphate + H2O <=> (2E,6E)-Hedycaryol + Diphosphate
- Rhea 54056: (2E,6E)-farnesyl diphosphate + H2O = (2E,6E)-hedycaryol + diphosphate
